Glycerol degradation via glycerol kinase pathway in Rhodopseudomonas palustris (strain BisB5)

Class: Polyol metabolism

Sub-pathway: sn-glycerol 3-phosphate from glycerol
Step 1 of 1: Glycerol kinase, gene glpK (RPD_3544), UniProt Q133H2, EC 2.7.1.30
  glycerol + ATP = sn-glycerol 3-phosphate + ADP + H(+) [RHEA:21644]
  Regulation: Inhibited by fructose 1,6-bisphosphate (FBP).
  Evidence for the pathway: by sequence model
